CERT1
Organism: Homo sapiens

Complexes listed under this subunit:
- CERT1 x2 [PDB; PDB:3h3q, PDB:3h3r, PDB:4hhv, PDB:2e3p, PDB:5jjd, PDB:3h3t, PDB:2e3r, PDB:3h3s]